Synthesis of PG

Organism: Homo sapiens
Source: Reactome R-HSA-1483148; GO: phosphatidylglycerol biosynthetic process (GO:0006655)

Phosphatidylglycerol (PG) is synthesised at the inner mitochondrial (IM) membrane, phosphatidic acid (PA) and cytidine triphosphate (CTP) are converted into cytidine diphosphate-diacylglycerol (CDP-DAG), which in turn is converted with glycerol-3-phosphate (G3P) into phosphatidylglycerophosphate (PGP) and cytidine monophosphate (CMP). Finally, PGP is dephosphorylated to PG. In addition, PG can be synthesised at the endoplamic reticulum (ER) membrane when phospholipase D transphosphatidylates phosphatidylcholine (PC) with glycerol to displace choline (Cho) and form PG (Piazza & Marmer 2007, Stuhne-Sekalec et al. 1986, Lykidis et al. 1997, Cao & Hatch 1994).
Evidence (PubMed): 7968268, 3718705, 9407135

Parent pathway: Glycerophospholipid biosynthesis

Steps, following the curated links (steps without a link are placed after those that make their inputs):

Step 1: PA translocates from the outer to the inner mitochondrial membrane
PA [mitochondrial outer membrane] => PA [mitochondrial inner membrane]
Phosphatidic acid (PA) transport within the mitochondrion occurs as free diffusion through the aqueous phase and not mediated by phospholipid transfer proteins. This event is inferred from rats (Chakraborty et al. 1999, Wojtczak et al. 1990).
Where:
  PA = phosphatidate(2-)
Evidence (PubMed): 10514455, 2344448
Follows, from another pathway: 1-acyl LPA is acylated to PA by AGPAT5 (OM) (in Synthesis of PA); PLD6 dimer hydrolyses cardiolipin to PA and PG (in Synthesis of PA)
Next: step 2

Step 2: PA is converted to CDP-DAG by CDS2
PA [mitochondrial inner membrane] + CTP [mitochondrial matrix] => CDP-DAG [mitochondrial inner membrane] + PPi [mitochondrial matrix]
Catalyst: CDS2 [mitochondrial inner membrane], phosphatidate cytidylyltransferase activity (EC 2.7.7.41)
At the inner mitochondrial (IM) membrane, phosphatidate cytidylyltransferase 2 (CDS2) converts phosphatidic acid (PA) and cytidine triphosphate (CTP) into cytidine diphosphate-diacylglycerol (CDP-DAG). Both ER and mitochondrial membranes have the capability to synthesise cytidine diphosphate-diacylglycerol (CDP-DAG) with phosphatidate cytidylyltransferase 1 and 2 (CDS1 and CDS2) (Lykidis et al. 1997, Schlame & Haldar 1993). However, transport of CDP-DAG between organelles cannot be ruled out (Stuhne-Sekalec et al. 1986).
Where:
  CDP-DAG = CDP-diacylglycerol(2-)
Evidence (PubMed): 8380172, 3718705, 9407135
Next: step 3
Leads on, in another pathway, to: PG and CDP-DAG are converted to CL by CRLS1 (in Synthesis of CL)

Step 3: CDP-DAG is converted to PGP by PGS1
G3P [mitochondrial matrix] + CDP-DAG [mitochondrial inner membrane] => PGP [mitochondrial inner membrane] + CMP [mitochondrial matrix]
Catalyst: PGS1 [mitochondrial inner membrane], CDP-diacylglycerol-glycerol-3-phosphate 3-phosphatidyltransferase activity (EC 2.7.8.5)
At the inner mitochondrial (IM) membrane, CDP-diacylglycerol--glycerol-3-phosphate 3-phosphatidyltransferase (PGS1) converts cytidine diphosphate-diacylglycerol (CDP-DAG) and glycerol-3-phosphate (G3P) to phosphatidylglycerophosphate (PGP) and cytidine monophosphate (CMP). This event is inferred from rats. The enzyme PGS1 has been characterized in humans (Ota et al. 2004).
Where:
  G3P = sn-glycerol 3-phosphate(2-)
  PGP = 1-(3-sn-phosphatidyl)-sn-glycerol 3-phosphate(3-)
  CMP = cytidine 5'-monophosphate(2-)
Evidence (PubMed): 14702039
Next: step 4

Step 4: PTPMT1 dephosphorylates PGP to PG
PGP [mitochondrial inner membrane] + H2O [mitochondrial matrix] => PG [mitochondrial inner membrane] + Pi [mitochondrial matrix]
Catalyst: PTPMT1 [mitochondrial inner membrane], phosphatidylglycerophosphatase activity (EC 3.1.3.27)
At the inner mitochondrial (IM) membrane, PTPMT1 (phosphatidylglycerophosphatase and protein-tyrosine phosphatase 1) catalyzes the dephosphorylation of phosphatidylglycerophosphate (PGP) to phosphatidylglycerol (PG). The biochemical properties of human PTPMT1 have not been determined; this reaction is inferred from the one catalyzed by the homologous mouse protein (Zhang et al. 2011).
Where:
  PG = 1,2-diacyl-sn-glycero-3-phospho-(1'-sn-glycerol)(1-)
Evidence (PubMed): 21641550
Leads on, in another pathway, to: PG is hydrolysed to 2-acyl LPG by PLA2G4B (IM) (in Acyl chain remodelling of PG); PG is hydrolyzed to 1-acyl LPG by PLA2G4B (IM) (in Acyl chain remodelling of PG); PG and CDP-DAG are converted to CL by CRLS1 (in Synthesis of CL)

Step 5: PC is transphosphatidylated to PG by PLD1-4/6
Glycerol [cytosol] + PC [endoplasmic reticulum membrane] => PG [endoplasmic reticulum membrane] + Cho [cytosol]
Catalyst: PLD1-4/6 [endoplasmic reticulum membrane], D-type glycerophospholipase activity (EC 3.1.4.4)
In the endoplasmic reticulum (ER) membrane, phospholipase D1-4,6 (PLD1-4,6) transphosphatidylates phosphatidylcholine (PC) with glycerol to displace choline (Cho) and form phosphatidylglycerol (PG). This reaction is inferred from rats, but PLD enzymes are present in humans (Hammond et al. 1995, Steed et al. 1998, Cao et al. 1997).
Where:
  PC = 1,2-diacyl-sn-glycero-3-phosphocholine
  Cho = choline
  PLD1-4/6 = any of PLD1, PLD2, PLD3, PLD4(1-506), PLD6
Evidence (PubMed): 8530346, 9761774, 9140189
Follows, from another pathway: CDP-Cho and DAG are converted to PC by CEPT1 at the ER membrane (in Synthesis of PC); PC is exchanged with PI by PITPNB (in PI and PC transport between ER and Golgi membranes); 1-acyl LPC is acylated to PC by LPCAT (in Acyl chain remodelling of PC); 2-acyl LPC is acylated to PC by LPCAT (in Acyl chain remodelling of PC)
Leads on, in another pathway, to: PG transports from the ER membrane to the late endosome membrane (in Synthesis of BMP); PG is hydrolyzed to 2-acyl LPG by PLA2[14] (in Acyl chain remodelling of PG); PG is hydrolyzed to 1-acyl LPG by PLA2G2A (in Acyl chain remodelling of PG); PG is hydrolyzed to 1-acyl LPG by PLA2[1] (in Acyl chain remodelling of PG)

Participating genes (8): CDS2, PGS1, PLD1, PLD2, PLD3, PLD4, PLD6, PTPMT1